Cooperation of PDCL (PhLP1) and TRiC/CCT in G-protein beta folding

Organism: Homo sapiens
Source: Reactome R-HSA-6814122

Parent pathway: Chaperonin-mediated protein folding

The chaperonin complex TRiC/CCT is needed for the proper folding of all five G-protein beta subunits (Wells et al. 2006). TRiC/CCT cooperates with the phosducin-like protein PDCL (commonly known as PhLP or PhLP1), which interacts with both TRiC/CCT and G-protein beta subunits 1-5 (GNB1, GNB2, GNB3, GNB4, GNB5) (Dupre et al. 2007, Howlett et al. 2009). PDCL enables completion of G-protein beta folding by TRiC/CCT, promotes release of folded G-protein beta subunits 1-4 (GNB1, GNB2, GNB3, GNB4) from the chaperonin complex, and facilitates the formation of the heterodimeric G-protein beta:gamma complex between G-protein beta subunits 1-4 and G-protein gamma subunits 1-12 (Lukov et al. 2005, Lukov et al. 2006, Howlett et al. 2009, Lai et al. 2013, Plimpton et al. 2015, Xie et al. 2015). In the case of G-protein beta 5 (GNB5), PDCL stabilizes the interaction of GNB5 with the TRiC/CCT and promotes GNB5 folding, thus positively affecting formation of GNB5 dimers with RGS family proteins (Howlett et al. 2009, Lai et al. 2013, Tracy et al. 2015). However, over-expression of PDCL interferes with formation of GNB5:RGS dimers as PDCL and RGS proteins bind to the same regions of the GNB5 protein (Howlett et al. 2009).
Evidence (PubMed): 23637185, 25675501, 19376773, 15889144, 16702223, 26613416, 16717095, 25659125, 17363375

Steps in order:

Step 1: TRiC/CCT binds unfolded G-protein beta subunit
The TRiC/CCT chaperonin complex binds nascent, unfolded, G-protein beta subunit (GNB1, GNB2, GNB3, GNB4 or GNB5) (Wells et al. 2006). G-beta reaches a near-native state in the folding cavity of TRiC, except that TRiC cannot mediate the folding of the seven-bladed beta propeller of the G-protein beta to a stable conformation (Plimpton et al. 2015).
Reaction: CCT/TRiC:ADP + Unfolded GNB -> Unfolded G-protein beta subunit:CCT/TRiC:ADP
Location: cytosol
Where:
  CCT/TRiC:ADP = complex of CCT8, CCT4, TCP1, 8 ADP, CCT7, CCT3, CCT6, CCT5, CCT2
  CCT6 = any of CCT6A, CCT6B
  Unfolded GNB = any of Unfolded GNB1, Unfolded GNB2, Unfolded GNB3, Unfolded GNB4, Unfolded GNB5
  Unfolded G-protein beta subunit:CCT/TRiC:ADP = complex of CCT/TRiC:ADP, Unfolded GNB
Evidence (PubMed): 25675501, 16702223
Followed by: step 2

Step 2: ATP binds G-protein beta associated TRiC/CCT
Based on structural studies of the TRiC/CCT chaperonin complex, the exchange of ADP for ATP enables conformational change of the chaperonin complex needed for folding of substrate proteins. It is assumed that TRiC/CCT-mediated folding of the G-protein beta subunit follows this universal pattern of TRiC/CCT functioning (Melki et al. 1997).
Reaction: Unfolded G-protein beta subunit:CCT/TRiC:ADP + ATP -> Unfolded G-protein beta subunit:CCT/TRiC:ATP + ADP
Location: cytosol
Where:
  Unfolded G-protein beta subunit:CCT/TRiC:ATP = complex of Unfolded GNB, CCT/TriC:ATP
  CCT/TriC:ATP = complex of CCT8, CCT4, TCP1, CCT7, CCT3, CCT6, CCT5, CCT2, 8 ATP
Evidence (PubMed): 9153422
Followed by: step 3

Step 3: ATP hydrolysis promotes folding of G-protein beta by TRiC/CCT
In an ATP-dependent process, G-beta reaches a near-native state in the folding cavity of TRiC, except that TRiC cannot mediate the folding of the seven-bladed beta propeller of the G-protein beta to a stable conformation (Plimpton et al. 2015).
Reaction: Unfolded G-protein beta subunit:CCT/TRiC:ATP -> Partially folded G-protein beta subunit:CCT/TRiC:ADP + Pi
Location: cytosol
Where:
  Partially folded G-protein beta subunit:CCT/TRiC:ADP = complex of CCT/TRiC:ADP, Partially folded G-protein beta subunit
  Partially folded G-protein beta subunit = any of Partially folded GNB1, Partially folded GNB2, Partially folded GNB3, Partially folded GNB4, Partially folded GNB5
Evidence (PubMed): 25675501, 15889144, 16717095
Followed by: step 5

Step 4: CK2 phosphorylates PDCL
The casein kinase II (CK2) complex phosphorylates PDCL (PhLP1) at the N-terminal serine residues S18, S19, S20 and S25. The phosphorylation at S20 is the most critical for PDCL-mediated folding of the G-protein beta subunit (Lukov et al. 2005, Lukov et al. 2006).
Reaction: PDCL + 4 ATP -> 4 ADP + p-S18,S19,S20,S25-PDCL
Location: cytosol
Catalysed by: Casein kinase II, protein serine/threonine kinase activity (EC 2.7.11.-)
Where:
  p-S18,S19,S20,S25-PDCL: with O-phospho-L-serine at 18, O-phospho-L-serine at 19, O-phospho-L-serine at 20, O-phospho-L-serine at 25
  Casein kinase II = complex of 2 CSNK2B, 2 CSNK2(A1:A1/A1:A2/A2:A2)
  CSNK2(A1:A1/A1:A2/A2:A2) = any of CSNK2A1 dimer, CSNK2A2 dimer, CSNK2A1:CSNK2A2
  CSNK2A1 dimer = complex of 2 CSNK2A1
  CSNK2A2 dimer = complex of 2 CSNK2A2
  CSNK2A1:CSNK2A2 = complex of CSNK2A2, CSNK2A1
Evidence (PubMed): 15889144, 16717095
Followed by: step 5

Step 5: PDCL binds G-protein beta and TRiC/CCT
PDCL (PhLP1), phosphorylated by the casein kinase II complex (CK2), simultaneously binds to the unfolded G-protein beta subunit and the TRiC/CCT chaperonin (Lukov et al. 2005, Lukov et al. 2006, Plimpton et al. 2015). Phosphorylation is not a prerequisite for PDCL binding to TRiC/CCT and the unfolded G-protein beta, but is necessary for PDCL-mediated release of folded G-protein beta from TRiC/CCT (Lukov et al. 2006).
Reaction: Partially folded G-protein beta subunit:CCT/TRiC:ADP + p-S18,S19,S20,S25-PDCL -> p-S18,S19,S20,S25-PhLP:Partially folded GNB:CCT/TRiC:ADP
Location: cytosol
Where:
  p-S18,S19,S20,S25-PhLP:Partially folded GNB:CCT/TRiC:ADP = complex of Partially folded G-protein beta subunit:CCT/TRiC:ADP, p-S18,S19,S20,S25-PDCL
Evidence (PubMed): 25675501, 15889144, 16717095
Followed by: step 6, step 9

Step 6: PDCL releases folded G-beta from TRiC/CCT
PDCL (PhLP1) enables completion of folding of G-protein beta subunits 1-4 (GNB1, GNB2, GNB3 and GNB4) by the TRiC/CCT chaperonin, resulting in the release of dimers of PDCL and folded G-protein beta 1-4 (Lukov et al. 2005, Lukov et al. 2006, Howlett et al. 2009, Plimpton et al. 2015).
Reaction: p-S18,S19,S20,S25-PDCL:Partially folded G-protein beta 1-4:CCT/TRiC:ADP -> CCT/TRiC:ADP + p-S18,S19,S20,S25-PDCL:G-protein beta 1-4 subunit
Location: cytosol
Where:
  p-S18,S19,S20,S25-PDCL:Partially folded G-protein beta 1-4:CCT/TRiC:ADP = complex of p-S18,S19,S20,S25-PDCL, Partially folded G-protein beta 1-4:CCT/TRiC:ADP
  Partially folded G-protein beta 1-4:CCT/TRiC:ADP = complex of CCT/TRiC:ADP, Partially folded G-protein beta 1-4
  Partially folded G-protein beta 1-4 = any of Partially folded GNB1, Partially folded GNB2, Partially folded GNB3, Partially folded GNB4
  p-S18,S19,S20,S25-PDCL:G-protein beta 1-4 subunit = complex of p-S18,S19,S20,S25-PDCL, GNB1,GNB2,GNB3,GNB4
  GNB1,GNB2,GNB3,GNB4 = any of GNB1, GNB2, GNB3, GNB4
Evidence (PubMed): 19376773, 25675501, 15889144, 16717095
Followed by: step 7

Step 7: PDCL promotes formation of G-beta:G-gamma heterodimers
G-protein gamma subunit binds folded G-protein beta subunits 1-4 associated with PDCL (PhLP1) after release from TRiC/CCT, resulting in formation of the G-protein beta:gamma complex (Lukov et al. 2006, Plimpton et al. 2015). In Pdcl-depleted mouse rods, G-protein beta:gamma dimer formation is decreased 50-fold, leading to 10-fold reduction in light sensitivity (Lai et al. 2013).
Reaction: p-S18,S19,S20,S25-PDCL:G-protein beta 1-4 subunit [cytosol] + G-protein gamma subunit [plasma membrane] -> p-S18,S19,S20,S25-PDCL:G-protein beta 1-4:gamma complex [plasma membrane]
Where:
  G-protein gamma subunit = any of GNG2, GNG3, GNG4, GNG5, GNG7, GNG8, GNGT2, GNG10, GNG11, GNG12, GNG13, GNGT1
  p-S18,S19,S20,S25-PDCL:G-protein beta 1-4:gamma complex = complex of G-protein beta 1-4:gamma complex, p-S18,S19,S20,S25-PDCL
  G-protein beta 1-4:gamma complex = complex of G-protein gamma subunit, GNB1,GNB2,GNB3,GNB4
Evidence (PubMed): 23637185, 25675501, 15889144, 16717095
Followed by: step 8
Leads on, in another pathway, to: Inactive G alpha (s) reassociates with G beta:gamma (in G alpha (s) signalling events); Inactive G alpha (12/13) reassociates with G beta:gamma (in G alpha (12/13) signalling events); Inactive G alpha (z) reassociates with G beta:gamma (in G alpha (z) signalling events); G-protein beta-gamma subunits rebind the alpha-GDP subunit (in G-protein activation); Inactive G alpha (i) reassociates with G beta:gamma (in G alpha (i) signalling events); Inactive G alpha (q) reassociates with G beta:gamma (in G alpha (q) signalling events)

Step 8: G-protein alpha releases G-protein heterotrimer from PDCL
G-protein alpha associates with G-protein beta:gamma dimers bound to PDCL (PhLP1), resulting in release of the G-protein heterotrimer from PDCL co-chaperone (Lukov et al. 2005, Plimpton et al. 2015).
Reaction: G-protein alpha (q/11/14/15) [plasma membrane] + p-S18,S19,S20,S25-PDCL:G-protein beta 1-4:gamma complex [plasma membrane] -> p-S18,S19,S20,S25-PDCL [cytosol] + G-protein heterotrimer [plasma membrane]
Where:
  G-protein alpha (q/11/14/15) = any of GNA11, GNA14, GNA15, GNAQ
  G-protein heterotrimer = complex of G-protein alpha (q/11/14/15), G-protein gamma subunit, GNB1,GNB2,GNB3,GNB4
Evidence (PubMed): 25675501, 15889144

Step 9: PDCL promotes G-protein beta 5 folding
PDCL (PhLP1) increases stability of the G-protein beta 5 subunit (GNB5), presumably by assisting with the proper folding of GNB5, but does not release folded GNB5 from the TRiC/CCT chaperonin (Howlett et al. 2009).
Reaction: p-S18,S19,S20,S25-PDCL:Partially folded GNB5:CCT/TRiC:ADP -> p-S18,S19,S20,S25-PDCL + GNB5:CCT/TRiC:ADP
Location: cytosol
Where:
  p-S18,S19,S20,S25-PDCL:Partially folded GNB5:CCT/TRiC:ADP = complex of p-S18,S19,S20,S25-PDCL, Partially folded GNB5:CCT/TRiC:ADP
  Partially folded GNB5:CCT/TRiC:ADP = complex of CCT/TRiC:ADP, Partially folded GNB5
  GNB5:CCT/TRiC:ADP = complex of CCT/TRiC:ADP, GNB5
Evidence (PubMed): 19376773
Followed by: step 10

Step 10: RGS proteins bind GNB5 and CCT/TRiC
RGS proteins RGS7, RGS9 and, probably RGS6 and RGS11, bind to folded G-protein beta 5 subunit (GNB5) associated with the CCT/TRiC chaperonin. A RGS protein can associate with GNB5 and CCT/TRiC only after PDCL (PhLP1) is released as PDCL and RGS protein interact with overlapping regions of GNB5 (Howlett et al. 2009, Tracy et al. 2015).
Reaction: GNB5:CCT/TRiC:ADP [cytosol] + RGS7,RGS9,(RGS6,RGS11) [plasma membrane] -> RGS7,RGS9,(RGS6,RGS11):GNB5:CCT/TRiC:ADP [plasma membrane]
Where:
  RGS7,RGS9,(RGS6,RGS11) = any of RGS7, RGS9, RGS6, RGS11
  RGS7,RGS9,(RGS6,RGS11):GNB5:CCT/TRiC:ADP = complex of GNB5:CCT/TRiC:ADP, RGS7,RGS9,(RGS6,RGS11)
Evidence (PubMed): 19376773, 25659125
Followed by: step 11

Step 11: Release of GNB5:RGS dimers from CCT/TRiC
Dimers of folded G-protein beta 5 subunit (GNB5) and a RGS protein RGS7, RSG9, and probably RGS6 or RGS11, are released from the CCT/TRiC chaperonin complex (Howlett et al. 2009, Tracy et al. 2015).
Reaction: RGS7,RGS9,(RGS6,RGS11):GNB5:CCT/TRiC:ADP [plasma membrane] -> CCT/TRiC:ADP [cytosol] + GNB5:(RGS7,RGS9,(RGS6,RGS11)) [plasma membrane]
Where:
  GNB5:(RGS7,RGS9,(RGS6,RGS11)) = complex of GNB5, RGS7,RGS9,(RGS6,RGS11)
Evidence (PubMed): 19376773, 25659125

Participating genes (38): CCT2, CCT3, CCT4, CCT5, CCT6A, CCT6B, CCT7, CCT8, CSNK2A1, CSNK2A2, CSNK2B, GNA11, GNA14, GNA15, GNAQ, GNB1, GNB2, GNB3, GNB4, GNB5, GNG10, GNG11, GNG12, GNG13, GNG2, GNG3, GNG4, GNG5, GNG7, GNG8, GNGT1, GNGT2, PDCL, RGS11, RGS6, RGS7, RGS9, TCP1